Curated chemical-gene interactions, Comparative Toxicogenomics Database
Organism: Xenopus laevis

The compound binds to protein:
- AR, PGR.L (PMID 17021048)

Compound: Metribolone (MeSH D015741)
